Pathway figure: New control of the senescence barrier in breast cancer
Paper: New control of the senescence barrier in breast cancer. Tânia D. F. Costa, et al. Mol Cell Oncol. 2020;7(2):1684129. PMC7051141, F1
Text mining of the figure suggests these Homo sapiens genes: PAK4, RELB, CEBPB

Caption: New signaling pathway controlling the senescence barrier in breast cancer.(a) In untransformed human mammary epithelial cells with low PAK4 expression levels (gray cells), exposure to oncogenes causes oncogene-induced senescence (OIS, blue cells), a major barrier to cancer development. However, we found that PAK4 overexpression can override the OIS barrier in mammary epithelial cells, indicating a route by which PAK4 may promote cancer, consistent with the commonly observed PAK4 overexpression in cancer (purple cells). We also found that PAK4 inhibition in established breast cancer elicits a senescent-like growth arrest, indicating a vulnerability of breast cancer that may be utilized for the development of therapy. (b) A PAK4 – RELB - C/EBPβ axis mechanistically controls the senescence phenotype in breast cancer. Abundant PAK4 interacts with and phosphorylates serine 151 of RELB (S151), impairing RELB DNA-binding and transcription, including of C/EBPβ, thereby facilitating cancer cell proliferation. When PAK4 is inhibited, RELB accumulates, binds to DNA and promotes C/EBPβ expression, leading to a senescence-like growth arrest. Both panels are based on our recent results. The schematic in Panel A is from Costa 2019 with permission, inspired by Narita & Lowe. Panel B as in original from Costa et al., 2019. PAK4: p21-activated kinase 4; C/EBPβ: CCAAT-enhancer-binding protein beta; RELB: nuclear factor kappa-light-chain-enhancer of activated B cells (NF-κB) subunit.
